Candidate Homo sapiens genes, from OCR of the figure and alias matching: FEN1, IFNAR1, IFNAR2, JAK1, TYK2, STAT1, JAK2, STAT2, IRF9, FANCI, BLM

Caption: DDR components regulate JAK-STAT signaling pathways. After attachment of IFNs to its cell membrane receptors IFNAR1 or IFNAR2, the cytoplasmic domains of IFNAR1 and IFNAR2 enable the trans-phosphorylation of tyrosine kinase 2 (Tyk2, one member of JAK tyrosine kinases) and JAK1. As phosphorylases, JAK1 phosphorylates STAT1/STAT2 to facilitate them forming a heterocomplex with IRF9, the IFN-stimulated gene factor 3 (ISGF3) complex. After that, the ISGF3 translocates into the nuclei and combines the IFN-stimulated response element (ISRE) to induce ISG expression. To date, the FEN1, FANC1, BLM, or FANCD have been elucidated to participate in JAK-STAT signaling pathways. Compared to immune sensors, the JAK/STAT axis mainly functions as an effector of DNA-damage-induced immune response
Paper: When DNA-damage responses meet innate and adaptive immunity. Jie Tong, et al. Cell Mol Life Sci. 2024 Dec;81(1). PMC11023972, F5
Pathway figure: DDR components regulate JAK-STAT signaling pathways
